# Vacuolar ATPase

Organism: Bos taurus
Source: CORUM
Purification: coimmunoprecipitation
Reference: PMID 15269204

The complex is found in both the endomembrane system of subcellular organelles and the plasma membrane of certain specialized cells.The function of the V-ATPase is to pump protons across the membrane bilayer, a process powered by hydrolysis of ATP.The V-ATPase is a large, multisubunit complex that can be divided into three domains: a water-soluble V1, which is responsible for binding and hydrolysis of ATP; a membrane embedded V0, which contains the proton translocation pore; and a stalk domain, which functions as a structural and functional connection between the V1 and V0.

Subunits (11):
- ATP6V0A1 (ATPase H+ transporting V0 subunit a1): V-type proton ATPase 116 kDa subunit a isoform 1
- ATP6V0C (ATPase H+ transporting V0 subunit c): V-type proton ATPase 16 kDa proteolipid subunit
- ATP6V0D1 (ATPase H+ transporting V0 subunit d1): V-type proton ATPase subunit d 1
- ATP6V1A (ATPase H+ transporting V1 subunit A): V-type proton ATPase catalytic subunit A
- ATP6V1B2 (ATPase H+ transporting V1 subunit B2): V-type proton ATPase subunit B, brain isoform
- ATP6V1C1 (ATPase H+ transporting V1 subunit C1): V-type proton ATPase subunit C 1
- ATP6V1D (ATPase H+ transporting V1 subunit D): V-type proton ATPase subunit D
- ATP6V1E1 (ATPase H+ transporting V1 subunit E1): V-type proton ATPase subunit E 1
- ATP6V1F (ATPase H+ transporting V1 subunit F): V-type proton ATPase subunit F
- ATP6V1G1 (ATPase H+ transporting V1 subunit G1): V-type proton ATPase subunit G 1
- ATP6V1H (ATPase H+ transporting V1 subunit H): V-type proton ATPase subunit H

Functions: purine nucleotide catabolic process; purine nucleobase catabolic process; protein binding; cation transmembrane transporter activity; cation transport; ATPase activity, coupled to transmembrane movement of substances; vesicle-mediated transport; plasma membrane
